A KEGG ortholog group

## Reactions catalysed
* 2-Hydroxyethanesulfonate + NAD+ <=> Sulfoacetaldehyde + NADH + H+ (R13009)

## Pathways
* Taurine and hypotaurine metabolism (map00430)
* Sulfoquinovose metabolism (map00566)
* Metabolic pathways (map01100)

## Modules
* Sulfoquinovose degradation, beta-sulfoquinovose => isethionate (M01052)

## Functional classification
* Enzymes > 1. Oxidoreductases > 1.1  Acting on the CH-OH group of donors > 1.1.1  With NAD+ or NADP+ as acceptor > 1.1.1.433  this ortholog

This ortholog is sulfoacetaldehyde reductase (NADH).
KEGG ortholog K25985
Symbol: sarD, tauF
EC: 1.1.1.433

## Cross-references
* COG: COG1454

## References
* Peck SC et al. A glycyl radical enzyme enables hydrogen sulfide production by the human intestinal bacterium Bilophila wadsworthia. Proc Natl Acad Sci U S A 116:3171-3176 (2019) doi:10.1073/pnas.1815661116
* Zhou Y et al. Identification and characterization of a new sulfoacetaldehyde reductase from the human gut bacterium Bifidobacterium kashiwanohense. Biosci Rep 39:BSR20190715 (2019) doi:10.1042/BSR20190715
